EC 1.2.1.74: abieta-7,13-dien-18-al dehydrogenase (BRENDA)
Reaction: abieta-7,13-dien-18-al + H2O + NAD+ = abieta-7,13-dien-18-oate + NADH + H+
Class: Oxidoreductases > Acting on the aldehyde or oxo group of donors > With NAD+ or NADP+ as acceptor
Synonyms: abieta-7-13-dien-18-al dehydrogenase
KEGG pathways: Biosynthesis of secondary metabolites; Diterpenoid biosynthesis
MetaCyc pathways: abietic acid biosynthesis

Protein:
- Lindl.; Abies grandis [Funk 1994a, Funk 1994b]

Natural substrates and products:
- abietadienal + H2O + NAD+ -> abietate + NADH + H+ (last step of abietic acid biosynthesis. Abietic acid is the principle component of conifer resin as a defense secretion against insect and pathogen attack); Abies grandis [Funk 1994a]
- abietadienal + H2O + NAD+ -> abietate + NADH + H+ (the enzyme is expressed constitutively at a high level, and is not inducible by wounding of the plant tissue); Abies grandis [Funk 1994b]

Substrates and products:
- abietadienal + H2O + NAD+ -> abietate + NADH + H+; Abies grandis [Funk 1994a, Funk 1994b]

Cofactors:
- NAD+; Abies grandis [Funk 1994a]

Inhibitors (-):
- not inhibited by 90% CO; Abies grandis [Funk 1994a]

Localisation:
- cytoplasm; Abies grandis [Funk 1994a]

Source tissue:
- stem; Abies grandis [Funk 1994b]
- stem (cell-free stem extracts); Abies grandis [Funk 1994a]

pH optimum:
- 7.6 (assay at); Abies grandis [Funk 1994a]

Temperature optimum:
- 32 °C (assay at); Abies grandis [Funk 1994a]

Names used:
- abieta-7-13-dien-18-al dehydrogenase; Abies grandis [Funk 1994a]

References:
[Funk 1994a] Funk, C.; Croteau, R. Diterpenoid resin acid biosynthesis in conifers: characterization of two cytochrome P450-dependent monooxygenases and an aldehyde dehydrogenase involved in abietic acid biosynthesis (1994), Arch. Biochem. Biophys., 308, 258-266.
[Funk 1994b] Funk, C.; Lewinsohn, E.; Vogel, B.; Steele, C.; Croteau, R. Regulation of oleoresinosis in grand fir (Abies grandis). Coordinate induction of monoterpene and diterpene cyclases and two cytochrome P450-dependent diterpenoid hydroxylases by stem wounding (1994), Plant Physiol., 106, 999-1005.